# hsa-miR-6811-5p

Organism: Homo sapiens
Source: miRTarBase
Content: experimentally tested microRNA to target interactions; genes are those of the organism named

Weak evidence from HITS-CLIP, PMID 19536157 (3):
- ICOSLG (inducible T cell costimulator ligand)
- CFAP73 (cilia and flagella associated protein 73)
- NLRC5 (NLR family CARD domain containing 5)

Weak evidence from HITS-CLIP, PMID 23313552 (10):
NAP1L4, BHMT2, MSRB2, HAS2, GPRIN3, LLGL1, GDF5-AS1, NIF3L1, RNF19B, MYPN

Weak evidence from HITS-CLIP, PMID 23706177 (1):
- GSTO2 (glutathione S-transferase omega 2)

Weak evidence from HITS-CLIP, PMID 23824327 (9):
SIX6, SVIP, RAB3B, TENT5B, BSN, CEP43, RNF11, GOSR2, AFG2A

Weak evidence from HITS-CLIP, PMID 27418678 (2):
TMEM245, ZDHHC14

Weak evidence from PAR-CLIP, PMID 20371350 (4):
ATOX1, HSPB6, POGK, PUS3

Weak evidence from PAR-CLIP, PMID 21572407 (4):
HOXC8 PITPNC1 RUFY2 SLC35F5

Weak evidence from PAR-CLIP, PMID 22012620 (5):
- ADAM28 (ADAM metallopeptidase domain 28)
- CAPN1 (calpain 1)
- HCN4 (hyperpolarization activated cyclic nucleotide gated potassium channel 4)
- SNRPD3 (small nuclear ribonucleoprotein D3 polypeptide)
- SNX29 (sorting nexin 29)

Weak evidence from PAR-CLIP, PMID 22100165 (3):
- GJB1 (gap junction protein beta 1)
- SEMA5A (semaphorin 5A)
- HSD17B12 (hydroxysteroid 17-beta dehydrogenase 12)

Weak evidence from PAR-CLIP, PMID 23446348 (22):
- DCTN6 (dynactin subunit 6)
- AGO3 (argonaute RISC catalytic component 3)
- STX17 (syntaxin 17)
- KLHL27 (kelch like family member 27)
- TRIM74 (tripartite motif containing 74)
- COX19 (cytochrome c oxidase assembly factor COX19)
- GPR155 (G protein-coupled receptor 155)
- TRIM73 (tripartite motif containing 73)
- TRIM72 (tripartite motif containing 72)
- CYCS (cytochrome c, somatic)
- XKR7 (XK related 7)
- GRK7 (G protein-coupled receptor kinase 7)
- TMEM134 (transmembrane protein 134)
- POLQ (DNA polymerase theta)
- YIPF4 (Yip1 domain family member 4)
- RAB9A (RAB9A, member RAS oncogene family)
- MIXL1 (Mix paired-like homeobox)
- SLC30A2 (solute carrier family 30 member 2)
- SFTPB (surfactant protein B)
- ZNF708 (zinc finger protein 708)
- UBXN2A (UBX domain protein 2A)
- UBE2G2 (ubiquitin conjugating enzyme E2 G2)

Weak evidence from PAR-CLIP, PMID 23592263 (23):
- GLG1 (golgi glycoprotein 1)
- NFASC (neurofascin)
- KLF3 (KLF transcription factor 3)
- PERP (p53 apoptosis effector related to PMP22)
- ZNF17 (zinc finger protein 17)
- VCL (vinculin)
- CANX (calnexin)
- RPL30 (ribosomal protein L30)
- ZNF385A (zinc finger protein 385A)
- RABL2A (RAB, member of RAS oncogene family like 2A)
- ERG28 (ergosterol biosynthesis 28 homolog)
- AKAP11 (A-kinase anchoring protein 11)
- SRGAP1 (SLIT-ROBO Rho GTPase activating protein 1)
- HDGF (heparin binding growth factor)
- AGO2 (argonaute RISC catalytic component 2)
- SEC22C (SEC22 homolog C, vesicle trafficking protein)
- IGFBP4 (insulin like growth factor binding protein 4)
- ZSCAN25 (zinc finger and SCAN domain containing 25)
- TIPE3 (TNF alpha induced protein 8 like 3)
- ZNF317 (zinc finger protein 317)
- RABL2B (RAB, member of RAS oncogene family like 2B)
- ETV7 (ETS variant transcription factor 7)
- GBA2 (glucosylceramidase beta 2)

Weak evidence from PAR-CLIP, PMID 24398324 (2):
MED13, BARX1

Weak evidence from PAR-CLIP, PMID 26701625 (15):
- NUP98 (nucleoporin 98 and 96 precursor)
- HIC2 (HIC ZBTB transcriptional repressor 2)
- GATA2 (GATA binding protein 2)
- LMNB2 (lamin B2)
- TMEM184B (transmembrane protein 184B)
- MECP2 (methyl-CpG binding protein 2)
- NGFR (nerve growth factor receptor)
- HSPG2 (heparan sulfate proteoglycan 2)
- CSK (C-terminal Src kinase)
- NUDT8 (nudix hydrolase 8)
- RBPJ (recombination signal binding protein for immunoglobulin kappa J region)
- CLDN4 (claudin 4)
- LDLR (low density lipoprotein receptor)
- LRRC58 (leucine rich repeat containing 58)
- BCAP31 (B cell receptor associated protein 31)

Weak evidence from PAR-CLIP, PMID 27292025 (3):
- GALNS (galactosamine (N-acetyl)-6-sulfatase)
- HNRNPA3 (heterogeneous nuclear ribonucleoprotein A3)
- MEIS1 (Meis homeobox 1)
